# Norfloxacin nicotinate
KEGG drug D08287
Also called: Quinabic soluble powder (TN) [veterinary]

[Properties]
- Formula: C16H18FN3O3. C6H5NO2
- Exact mass: 442.1652
- Mol weight: 442.44

[Efficacy]
- Antibacterial, Nucleic acid biosynthesis inhibitor

[Targets]
- DNA gyrase

[Metabolism]
- Enzyme: CYP1A2

[Interactions]
- CYP inhibition: CYP3A, CYP1A2

[Class]
- Antibacterial
- DG01550  Quinolone
- DG01549  Fluoroquinolone
- Metabolizing enzyme substrate
- DG01892  CYP1A2 substrate
- Metabolizing enzyme inhibitor
- DG01634  CYP1A2 inhibitor
- DG02852  CYP3A/CYP3A4 inhibitor

[Classification]
- Anatomical Therapeutic Chemical (ATC) classification > J ANTIINFECTIVES FOR SYSTEMIC USE > J01 ANTIBACTERIALS FOR SYSTEMIC USE > J01M QUINOLONE ANTIBACTERIALS > J01MA Fluoroquinolones > J01MA06 Norfloxacin
- Anatomical Therapeutic Chemical (ATC) classification > S SENSORY ORGANS > S01 OPHTHALMOLOGICALS > S01A ANTIINFECTIVES > S01AE Fluoroquinolones > S01AE02 Norfloxacin
- Drug groups > Antibacterial > DG01550  Quinolone > DG01549  Fluoroquinolone > DG00620  Norfloxacin
- Drug groups > Metabolizing enzyme substrate > DG01892  CYP1A2 substrate > DG00620  Norfloxacin
- Drug groups > Metabolizing enzyme inhibitor > DG01634  CYP1A2 inhibitor > DG00620  Norfloxacin
- Drug groups > Metabolizing enzyme inhibitor > DG02852  CYP3A/CYP3A4 inhibitor > DG00620  Norfloxacin
- Antimicrobials > Antibacterials > Nucleic acid synthesis inhibitor > Fluoroquinolone
- Drug metabolizing enzymes and transporters [br08309.html] > Drug metabolizing enzymes

[Comment]
- ATC code: J01MA06 S01AE02
- Chemical structure group: DG00620
- Product (DG00620): D00210<JP>

[Cross-references]
- CAS: 118803-81-9
- PubChem: 96024974
- LigandBox: D08287
